# C1a-C1x:*-O2x:C1y-C1y; C1y-C1z:*-O2x:C1x+O2a+O2x-C1x+O2x+O2x
KEGG reaction class RC01403 (atom-type changes at the reaction centre, the different atoms and the matched atoms)

Substrate-product pairs
* Erythromycin / Erythromycin E

Reactions
* Erythromycin + Oxygen <=> Erythromycin E + H2O (R05519)

Pathways
* Biosynthesis of 12-, 14- and 16-membered macrolides (rn00522)
* Biosynthesis of secondary metabolites (rn01110)
